Pathway: dimethylallyl diphosphate biosynthesis
Organism: Clostridium perfringens (strain SM101 / Type A)

Class: Isoprenoid biosynthesis

Sub-pathway: dimethylallyl diphosphate from (2E)-4-hydroxy-3-methylbutenyl diphosphate
Step 1 of 1: 4-hydroxy-3-methylbut-2-enyl diphosphate reductase, gene ispH (CPR_1152), UniProt Q0STT3, EC 1.17.7.4
  isopentenyl diphosphate + 2 oxidized [2Fe-2S]-[ferredoxin] + H2O = (2E)-4-hydroxy-3-methylbut-2-enyl diphosphate + 2 reduced [2Fe-2S]-[ferredoxin] + 2 H(+) [RHEA:24488]
  dimethylallyl diphosphate + 2 oxidized [2Fe-2S]-[ferredoxin] + H2O = (2E)-4-hydroxy-3-methylbut-2-enyl diphosphate + 2 reduced [2Fe-2S]-[ferredoxin] + 2 H(+) [RHEA:24825]
  Cofactors: [4Fe-4S] cluster
  Evidence for the pathway: by sequence model
